Text mining of the figure suggests these Homo sapiens genes: AMOT, LATS1, LATS2, NF2, CAT, NANOG, CDX2

Caption: Hippo pathway-mediated regulation of cell lineage and pluripotency by adhesion and epithelial polarization in the early mouse embryo. Compaction of the mouse embryo at the pre-implantation stage leads to the development of two different cell lineages, trophectoderm (TE) and inner cell mass (ICM) (shown on the left). The TE is a polarized epithelium with E-cadherin (E-cad)-mediated adherens junctions (AJs), tight junctions (TJs) and apical–basolateral polarity (illustrated on the right); it differentiates into an extra-embryonic tissue, the placenta. The ICM contains adhesive cells that are non-polarized and form pluripotent embryonic stem cells (ESCs), which give rise to the embryo proper. Recruitment of angiomotin (AMOT) to the E-cad–catenin complexes of inner cells stimulates Hippo pathway signaling and restricts the transcriptional activity of YAP through its exclusion from the nucleus, thereby allowing expression of the pluripotency gene Nanog. AMOT becomes restricted to the apical domain of the outer cells by the action of polarity protein complexes during epithelialization, which leads to a loss of Hippo pathway signaling, nuclear accumulation of YAP and transcriptional activation of TE-specific transcription factor Cdx2. β-cat, β-catenin; α-cat, α-catenin.
Paper: The Hippo-YAP signaling pathway and contact inhibition of growth. Barry M. Gumbiner, et al. J Cell Sci. 2014 Feb 15;127(4):709-717. PMC3924201, F2
Pathway figure: Hippo pathway-mediated regulation of cell lineage and pluripotency by adhesion and epithelial polarization in the early mouse embryo
